# solute carrier family 10 (sodium/bile acid cotransporter), member 4
KEGG ortholog K14344
Symbol: SLC10A4

## Functional classification
KEGG Orthology (KO) > Brite Hierarchies > Protein families: signaling and cellular processes > Transporters
Transporters > Solute carrier family (SLC) > SLC10: Sodium bile salt cotransporter

## Genes in model organisms
Homo sapiens (human): SLC10A4
Mus musculus (house mouse): Slc10a4
Rattus norvegicus (rat): Slc10a4
Danio rerio (zebrafish): slc10a4

## Cross-references
GO: 0008508
TC: 2.A.28.1

## References
Geyer J et al. The solute carrier family SLC10: more than a family of bile acid transporters regarding function and phylogenetic relationships. Naunyn Schmiedebergs Arch Pharmacol 372:413-31 (2006) PMID:16541252
